Relations of Homo sapiens PPARGC1A in Comparative Toxicogenomics Database, through Pathway Commons
Pathway Commons computed the links between genes from records about chemicals. Many just mean that two genes share a chemical or a treatment in the cited papers.

PPARGC1A changes the state of HNF4A [PMID 20371703]; VDR [PMID 20371703].
PPARGC1A controls expression of ATP5F1B [PMID 20860658]; CAT [PMID 26004620]; CXCL8 [PMID 37497868]; CYP24A1 [PMID 20371703]; CYP3A4 [PMID 25069801]; CYP7A1; ESRRA [PMID 9178750, 9286700, 26141122]; HMOX1 [PMID 37497868]; MMP1 [PMID 37497868]; MMP13 [PMID 37497868]; NFE2L1 [PMID 26781513]; NFE2L2 [PMID 37497868]; NQO1 [PMID 37497868]; NRF1 [PMID 7629110, 26141122]; PPARG [PMID 26141122]; PTGS2 [PMID 37497868]; SIRT3 [PMID 12374852, 16079181, 17437997, 18215119, 25522270]; SOD2 [PMID 26781513]; TFAM [PMID 8108407, 8333869, 10412986, 11340167, 20860658, 26781513]; UCP2 [PMID 26781513].
PPARGC1A has its expression controlled by ACACB [PMID 33957017]; ATF6 [PMID 20165829]; CRTC3 [PMID 10643692, 10713165, 12563009, 12808457, 21536665, 23201126 and 11 more]; EPAS1 [PMID 24503013]; HIF1A [PMID 24503013]; HMOX1 [PMID 24041027]; INS [PMID 28628672, 31596606, 33476690]; NFE2L2 [PMID 24041027, 35842139]; NNT [PMID 36336710]; NOG [PMID 27188386]; PRKAA1 [PMID 16380484, 24428821]; PRKN; SIRT1 [PMID 28456571, 30835941]; TF [PMID 33476690]; TGFB1 [PMID 30165855]; TNF; YY1 [PMID 18046414, 35445903].
PPARGC1A has its state changed by ADIPOQ [PMID 19081562, 29389661, 32088792]; AGL [PMID 24700805, 35445903]; AHR [PMID 8738555, 35445903]; AKR1C3 [PMID 19010312, 20036328, 29389661, 32088792]; BMP15 [PMID 22366471, 29389661, 32088792]; BMP2 [PMID 23313114, 29389661, 32088792]; CD247 [PMID 15908514, 19106115, 20371703, 24792400]; CD28 [PMID 15908514, 19106115, 20371703, 24792400]; CD3D [PMID 15908514, 19106115, 20371703, 24792400]; CD3E [PMID 15908514, 19106115, 20371703, 24792400]; CD3G [PMID 15908514, 19106115, 20371703, 24792400]; CGA [PMID 19501113, 20378682, 22451503, 29389661, 32088792]; CGB3 [PMID 8263139, 18191855, 19368227, 20130263, 22429990, 22461451 and 3 more]; CGB5 [PMID 8263139, 18191855, 19368227, 20130263, 22429990, 22461451 and 3 more]; CGB8 [PMID 8263139, 18191855, 19368227, 20130263, 22429990, 22461451 and 3 more]; COMT [PMID 15288375, 29389661, 32088792]; CYP19A1 [PMID 9435150, 16024248, 16030167, 16054388, 16569475, 21259292 and 5 more]; CYP1A1 [PMID 29389661, 31374317, 32088792]; CYP27B1 [PMID 15908514, 16494812, 19106115, 20371703, 21542014, 26704532]; CYP2C19 [PMID 9714305, 29389661, 32088792]; DEK [PMID 28558019, 35445903]; ESR1 [PMID 16061840, 29389661, 31520823, 32088792, 35445903]; ESRRA [PMID 20351196, 29389661, 32088792]; FAM66C [PMID 34418280, 35445903]; FGF21 [PMID 15902306, 35445903].
PPARGC1A has its state changed by FGF23 [PMID 15264182, 15908514, 15917335, 16020653, 19106115, 20371703]; FGF8 [PMID 29389661, 32088792]; FGF9 [PMID 22798350, 29389661, 32088792]; FLG [PMID 20123618, 24380925]; FSHB [PMID 8263139, 17028438, 18535249, 19081562, 19501113, 22067323 and 13 more]; G3BP1 [PMID 35445903, 35945655]; GC [PMID 6894152, 15908514, 19106115, 20371703]; GDF9 [PMID 22366471, 29389661, 32088792]; HNF1B [PMID 32623698, 35445903]; HSD17B1 [PMID 16054388, 18855374, 29389661, 32088792]; HSD17B12 [PMID 16166196, 17280614, 17641292, 29389661, 32088792]; HSD17B2 [PMID 16054388, 29389661, 32088792]; HSD17B4 [PMID 16054388, 29389661, 32088792]; HSD17B7 [PMID 16054388, 29389661, 32088792]; IGF1 [PMID 17656051, 19081562, 21239528, 21315524, 22798350, 23152920 and 5 more]; IGF2 [PMID 24055520, 29389661, 32088792]; INS [PMID 3511099, 7956951, 8725009, 8895337, 9589670, 10480625 and 26 more]; KCND2 [PMID 34418280, 35445903]; LHB [PMID 8263139, 19394185, 23433069, 29389661, 32088792]; LPL [PMID 20628023, 35445903]; MIR23B [PMID 34418280, 35445903]; NAMPT [PMID 23315983, 29389661, 32088792]; NAT2 [PMID 35445903]; NR0B2 [PMID 22062806, 35445903]; NR1I2 [PMID 24204015, 26616219, 35445903].
PPARGC1A has its state changed by NUPR1 [PMID 16822955, 35445903]; PKM [PMID 22574221, 35445903]; PON2 [PMID 16185677, 35445903]; PPARA [PMID 20404010, 35445903]; PPARG [PMID 32623698, 35445903]; PRL [PMID 2943108, 12650681, 29389661, 32088792]; PTH [PMID 15891005, 15908514, 19106115, 20371703]; RBP4 [PMID 31228551, 35445903]; RETN [PMID 14671216, 35445903]; RNASEL [PMID 24651439, 35445903]; SGK2 [PMID 24204015, 35445903]; SIRT1 [PMID 34216621]; SLC2A1 [PMID 21265952, 23615963, 35445903]; SLC5A1 [PMID 23927891, 35445903]; STK11 [PMID 34216621]; SULT1E1 [PMID 29389661, 32088792]; TGFB1 [PMID 18635743, 29389661, 32088792]; TNF [PMID 7956951, 16030167, 20943792, 29389661, 32088792, 35445903]; YWHAZ [PMID 35445903, 35945655].
PPARGC1A is affected by (+)-artemisinin [PMID 30818834]; 1-stearoyl-2-arachidonoyl-sn-glycerol [PMID 23056435]; 11-deoxycorticosterone [PMID 23056435]; 17alpha-ethynylestradiol [PMID 18936297]; 17beta-estradiol [PMID 17404688, 21632981, 23056435, 29389661, 30165855, 32088792 and 1 more]; 17beta-hydroxy-17-methylestra-4,9,11-trien-3-one [PMID 28751236]; 1D-myo-inositol 1-phosphate [PMID 23056435]; 1alpha,25-dihydroxy-2beta-(3-hydroxypropoxy)vitamin D3 [PMID 20947021]; 2,3,7,8-tetrachlorodibenzodioxine [PMID 20106945, 21570461, 21632981, 22298810, 26377647, 32109520 and 1 more]; 3,3',5-triiodo-L-thyronine [PMID 33476690]; 3,6-diamino-10-methylacridinium chloride [PMID 30818834]; 3-isobutyl-1-methyl-7H-xanthine [PMID 28628672, 31596606, 33476690]; 4,4'-sulfonyldiphenol [PMID 25111128, 28628672, 29389661, 30616060, 30951980, 31601247]; 4-phenylbutyric acid [PMID 20165829]; 5-methyl-4-oxido-2-pyrazin-4-iumcarboxylic acid [PMID 25352640]; 6-chloro-2,3,4,9-tetrahydro-1H-carbazole-1-carboxamide [PMID 33957017]; 8-bromo-3',5'-cyclic GMP [PMID 24041027]; 9-cis-retinoic acid [PMID 10643692, 10713165, 12563009, 12808457, 16513826, 23201126 and 11 more]; AICA ribonucleotide [PMID 25522270]; Aflatoxin B2 alpha [PMID 30157460]; Arsenic [PMID 21514422]; Arsenic Trioxide [PMID 20458559, 30362509]; Butylbenzyl phthalate [PMID 26520405]; CGP 52608 [PMID 28238834]; Chitosamine [PMID 20165829].
PPARGC1A is affected by Copper [PMID 31162603]; D-glucurono-6,3-lactone [PMID 23056435]; DDE [PMID 27589886]; Delta(9)-tetrahydrocannabinol [PMID 27366949]; Di-n-octyl phthalate [PMID 34822940]; Dithiothreitol [PMID 23056435]; Eicosapentaenoic Acid [PMID 23056435]; Erythropoietin [PMID 28456571]; FR900359 [PMID 37730182]; Flavonoids analog [PMID 23063593]; GW 1929 [PMID 32407875]; GW 501516 [PMID 17275789, 23056435]; Glucosamine [PMID 20165829]; Glucose [PMID 17855661, 19071085, 23090186, 26811028, 28482072, 31639451 and 6 more]; L-ascorbic acid [PMID 23056435]; L-glutamic acid [PMID 22447225]; LY294002 [PMID 24041027]; MeIQ [PMID 37005939]; MeIQx [PMID 37005939]; N-[2-(4-bromocinnamylamino)ethyl]isoquinoline-5-sulfonamide [PMID 32347098]; N-acetyl-L-cysteine [PMID 23063593, 37084995]; N-benzyloxycarbonyl-L-leucyl-L-leucyl-L-leucinal [PMID 20860658]; N-methyl-4-phenylpyridinium [PMID 26141122, 27366949]; NMN zwitterion [PMID 36336710]; Niacin [PMID 23056435].
PPARGC1A is affected by Nicotinic acid [PMID 23056435]; O-acetylcarnitine [PMID 20414966]; PhIP [PMID 37005939]; Phytolaccoside E [PMID 36460195]; Polystyrenes [PMID 37084995]; Resveratrol [PMID 16849586, 17438283, 17581637, 19934007, 20429690, 20438809 and 20 more]; Rosiglitazone [PMID 15520860, 15864539, 16513826, 17310221, 19520784, 21373642 and 8 more]; Rosmarinic Acid [PMID 33476690]; S-(1,2-dichlorovinyl)-L-cysteine [PMID 35811015]; S-adenosyl-L-homocysteine [PMID 23056435]; Sphingomyelin [PMID 23056435]; T-2 toxin [PMID 27363784, 35842139]; Thioctic Acid [PMID 20414966]; U0126 [PMID 20371703]; UDP-alpha-D-glucuronic acid [PMID 23056435]; acadesine [PMID 28556920]; acrylamide [PMID 32763439]; adenosine [PMID 23056435]; adenosine 5'-monophosphate [PMID 23056435]; afimoxifene [PMID 16889744]; aflatoxin B1 [PMID 20106945, 21632981, 22100608, 27153756]; all-trans-retinal [PMID 23056435]; allyl isothiocyanate [PMID 25069801]; amiodarone [PMID 27089845]; aristolochic acid A [PMID 33212167].
PPARGC1A is affected by asiatic acid [PMID 22447225]; atrazine [PMID 22378314, 27114639]; benzo[a]pyrene [PMID 19770486, 20106945, 21632981, 26001963]; benzo[a]pyrene diol epoxide I [PMID 26238291]; biotin [PMID 23056435]; bis(2-ethylhexyl) phthalate [PMID 34822940, 35032567]; bisphenol A [PMID 28751236, 29389661, 30467747, 31601247]; bortezomib [PMID 30818834]; bosentan [PMID 29761207]; butan-1-ol [PMID 29432896]; butan-2-one [PMID 33064461]; butanal [PMID 26079696]; cadmium atom [PMID 25159133, 33592257, 35301059]; cadmium dichloride [PMID 25159133, 25809595]; calcitriol [PMID 15908514, 19106115, 20371703]; carbamazepine [PMID 24752500]; carfilzomib [PMID 30818834]; chelator [PMID 31162603]; chitosan [PMID 36706893]; chlormidazole [PMID 30818834]; chlorpyrifos [PMID 30835941, 33586219, 34060014]; choline [PMID 23056435]; cisplatin; clofibrate [PMID 27089845]; colforsin daropate hydrochloride [PMID 16357189].
PPARGC1A is affected by copper(II) sulfate [PMID 19549813]; cortisol [PMID 33476690]; cortisone [PMID 23056435]; creatine [PMID 23056435]; crocidolite asbestos [PMID 17331233]; cyclosporin A [PMID 19770486, 20106945, 25562108, 27089845, 27989131]; decanoic acid [PMID 23056435]; dexamethasone [PMID 18972406, 19022236, 19853017, 23056435, 25047013, 28628672 and 2 more]; diclofenac [PMID 24752500]; diethylstilbestrol [PMID 32088792]; dihydrofolic acid [PMID 23056435]; dioxygen [PMID 21113404, 24503013]; dodecanoic acid [PMID 23056435]; dorsomorphin [PMID 22062806, 25522270, 27188386, 32347098]; doxorubicin [PMID 26678157, 26721193, 26781513, 28456571, 28865727, 29729358 and 3 more]; enilconazole [PMID 32201337]; etoposide [PMID 26259609, 30818834]; fenofibrate [PMID 32730863]; fenpyroximate [PMID 30818834]; fluoxastrobin [PMID 30818834]; fructose [PMID 18063403, 23968387, 32730863]; fulvestrant [PMID 18511507, 31601247]; ginsenoside Rg2 [PMID 22062806]; glutathione [PMID 23056435]; hexachlorocyclohexane [PMID 23777605].
PPARGC1A is affected by hexadecanoic acid [PMID 23056435, 32730863]; indometacin [PMID 28628672]; isobutanol [PMID 29432896]; isoniazide [PMID 28556920]; isoxazoles [PMID 24290359]; kaempferol [PMID 17327447]; ketotifen [PMID 27089845]; kresoxim-methyl [PMID 30818834]; leflunomide [PMID 28988120, 29427785]; linoleic acid [PMID 23056435]; lipopolysaccharide [PMID 16847310, 21873422, 22240665, 35811015]; luzindole [PMID 25159133]; malic acid [PMID 23056435]; malonic acid [PMID 23056435]; melatonin [PMID 25159133, 33962019]; metformin [PMID 15864539, 16380484, 24428821, 34302933]; methyl methanesulfonate [PMID 23649840]; mono(2-ethylhexyl) phthalate [PMID 20123618]; nickel atom [PMID 24768652, 25583101]; nicotinamide [PMID 19071085]; nitrogen dioxide [PMID 33064461]; nitroprusside [PMID 17855661]; octadecanoic acid [PMID 23056435]; oxaloacetic acid [PMID 23056435, 26811028]; paracetamol [PMID 29067470].
PPARGC1A is affected by paraquat [PMID 35182771]; perfluorononanoic acid [PMID 32588087]; phenylmercury acetate [PMID 26272509, 27188386]; picoxystrobin [PMID 30818834]; pioglitazone [PMID 27366949]; pirinixic acid [PMID 20123618]; potassium dichromate [PMID 18332044]; progesterone [PMID 17404688, 23018184, 23056435]; propionic acid [PMID 31526819]; prostaglandin D2 [PMID 23056435]; prostaglandin I2 [PMID 23056435]; pterostilbene [PMID 26443543]; pyridaben [PMID 30818834]; pyridoxine [PMID 23056435]; pyrroloquinoline quinone [PMID 25843018, 28578007, 30240821]; pyruvic acid [PMID 19071085]; quercetin [PMID 19211721, 21632981, 32530119]; riboflavin [PMID 23056435]; ribonucleoside [PMID 16380484]; rifampicin [PMID 16857725, 21292004]; rotenone [PMID 21536665, 24374061, 25843018, 26770656, 28374803, 30240821 and 3 more]; silicon dioxide [PMID 22300531, 23221170, 25351596, 25895662]; silver molecular entity [PMID 29703973]; sirtinol [PMID 25159133]; sulforaphane [PMID 27993529].
PPARGC1A is affected by tamoxifen [PMID 16889744, 27089845, 30467747, 32530119]; tert-butyl hydroperoxide [PMID 25522270]; tetradecanoic acid [PMID 23056435]; topotecan [PMID 30818834]; trichostatin A [PMID 24935251]; triclosan [PMID 30510588]; trifloxystrobin [PMID 30818834]; triphenyltin analog [PMID 31765896]; troglitazone [PMID 14563825, 16513826, 20860658]; valproic acid [PMID 23179753, 24383497, 24489787, 25979313, 26272509, 27089845 and 3 more]; vorinostat [PMID 27188386]; zoledronic acid [PMID 24714768, 28871336].
PPARGC1A is in a complex with AR; CYP11A1; CYP2A6; CYP7A1; ESR1; ESRRG; HNF4A; HSD3B1; PPARA; PPARG; RORA; RXRA; VDR; YY1.